Category: abcb
Organism: Homo sapiens
Source: Surfaceome, functional category of intercellular communication
Parent category: transporter

Members (5):
1. ABCB1, ABCB11, ABCB4, ABCB5, ABCB9